Organism: Homo sapiens
Source: CORUM
Cell line: Jurkat cells
Purification: far western blotting
Reference: PMID 9334241

Subunits (2):
- TLE1 (TLE family member 1, transcriptional corepressor): Transducin-like enhancer protein 1
- H3C1 (H3 clustered histone 1): Histone H3.1

Complex: TLE-Histone H3 complex
The authors postulate that TLEs regulate gene expression by interacting with nucleosomes through associations with the N-terminus of H3 proteins. Since the authors did not specify histone H3 and TLE, we used HIST1H3A and TLE1.
Functions: nucleus; DNA topological change; negative regulation of DNA-templated transcription; chromosome organization
